MNXR171729: reaction in the MetaNetX namespace

Reaction: 2 Fe(II)-[cytochrome b5] (MNXM1090125) + O2 (MNXM735438) + a 1-O-octadecyl-2-acyl-sn-glycero-3-phosphoethanolamine (MNXM743560) = 2 Fe(III)-[cytochrome b5] (MNXM1090126) + a 1-O-(1Z-octadecenyl)-2-acyl-sn-glycero-3-phosphoethanolamine (MNXM743557) + 2 H2O (WATER)
Not balanced or not checked.
Compounds:
- Fe(II)-[cytochrome b5] (MNXM1090125; rheaG:10438)
- O2 (MNXM735438; chebi:15379), O2, charge 0, SMILES O=O
- a 1-O-octadecyl-2-acyl-sn-glycero-3-phosphoethanolamine (MNXM743560; chebi:145187), C24H49NO7P*, charge 0, SMILES [*]C(=O)O[C@H](COCCCCCCCCCCCCCCCCCC)COP(=O)([O-])OCC[NH3+]
- Fe(III)-[cytochrome b5] (MNXM1090126; rheaG:10439)
- a 1-O-(1Z-octadecenyl)-2-acyl-sn-glycero-3-phosphoethanolamine (MNXM743557; chebi:145182), C24H47NO7P*, charge 0, SMILES [*]C(=O)O[C@H](CO/C=C\CCCCCCCCCCCCCCCC)COP(=O)([O-])OCC[NH3+]
- H2O (WATER; mnx:WATER), H2O, charge 0, SMILES [H]O[H]

The same reaction in each source database:
- Rhea 61964: a 1-O-octadecyl-2-acyl-sn-glycero-3-phosphoethanolamine + 2 Fe(II)-[cytochrome b5] + O2 + 2 H(+) = a 1-O-(1Z-octadecenyl)-2-acyl-sn-glycero-3-phosphoethanolamine + 2 Fe(III)-[cytochrome b5] + 2 H2O
